Genetic risk factors and synapse dysfunction in AD pathogenesis
The new genetic landscape of Alzheimer’s disease: from amyloid cascade to genetically driven synaptic failure hypothesis?. Pierre Dourlen, et al. Acta Neuropathol. 2019;138(2):221-236. PMC6660578, F4

Genetic risk factors and synapse dysfunction in AD pathogenesis. Regulation of the focal adhesion pathway plays central roles in synaptic plasticity (synaptic maintenance, actin cytoskeleton remodelling, vesicle, and receptor cycling). Dysfunction of downstream cellular signalling pathways involving APP and/or Tau may thus participate in synapse loss. Additionally, dysregulation of the core FA pathway could modulate APP and Tau metabolisms, leading to an exacerbation of synaptotoxicity through Aβ overproduction and Tau-modulated excitotoxicity. Finally, Aβ availability at the synapses is dependent on its clearance through the blood brain barrier and/or by microglial cells

Possible Homo sapiens genes, matched automatically to the figure's text: PICALM, CLU, APOE, ABO, TREM2, PLCG2, BIN1, PTK2B, PSEN1, PSEN2, ADAM10, SORL1, CD2AP, ADAMTS4, PTK2, FERMT2
